Organism: Methylorubrum extorquens (strain PA1) (Methylobacterium extorquens)

Sub-pathway: riboflavin from 2-hydroxy-3-oxobutyl phosphate and 5-amino-6-(D-ribitylamino)uracil
Step 1 of 2: 6,7-dimethyl-8-ribityllumazine synthase, gene ribH (Mext_3162), UniProt A9VYV8, EC 2.5.1.78
  (2S)-2-hydroxy-3-oxobutyl phosphate + 5-amino-6-(D-ribitylamino)uracil = 6,7-dimethyl-8-(1-D-ribityl)lumazine + phosphate + 2 H2O + H(+) [RHEA:26152]
  Function: Catalyzes the formation of 6,7-dimethyl-8-ribityllumazine by condensation of 5-amino-6-(D-ribitylamino)uracil with 3,4-dihydroxy-2-butanone 4-phosphate. This is the penultimate step in the biosynthesis of riboflavin.
  Evidence for the pathway: by sequence model

Pathway: riboflavin biosynthesis (cofactor biosynthesis) in Methylorubrum extorquens (strain PA1) (Methylobacterium extorquens).
